D-galacturonate degradation via prokaryotic oxidative pathway in Pseudomonas putida (strain ATCC 47054 / DSM 6125 / CFBP 8728 / NCIMB 11950 / KT2440)

Class: Carbohydrate acid metabolism

Member: Uronate dehydrogenase, gene udh (PP_1171), UniProt Q88NN6, EC 1.1.1.203
  beta-D-galacturonate + NAD(+) = D-galactaro-1,5-lactone + NADH + H(+) [RHEA:22404] PMID:19060141
  beta-D-glucuronate + NAD(+) = D-glucaro-1,5-lactone + NADH + H(+) [RHEA:43500] PMID:19060141
